L-methionine biosynthesis via de novo pathway in Lachnospira eligens (strain ATCC 27750 / DSM 3376 / VPI C15-48 / C15-B4) (Eubacterium eligens)

Class: Amino-acid biosynthesis

Sub-pathway: O-acetyl-L-homoserine from L-homoserine
Step 1 of 1: Homoserine O-acetyltransferase, gene metAA (EUBELI_01200), UniProt C4Z0T6, EC 2.3.1.31
  L-homoserine + acetyl-CoA = O-acetyl-L-homoserine + CoA [RHEA:13701]
  Location: Cytoplasm
  Evidence for the pathway: by sequence model
